Bleomycin hydrochloride (JP18)
KEGG drug D03229
Also called: BLM; Bleo (TN)

Properties:
Formula: C50H71N16O21S2R. xHCl

Efficacy:
Antibiotic, Antineoplastic

Targets:
DNA

Classification:
Anatomical Therapeutic Chemical (ATC) classification > L ANTINEOPLASTIC AND IMMUNOMODULATING AGENTS > L01 ANTINEOPLASTIC AGENTS > L01D CYTOTOXIC ANTIBIOTICS AND RELATED SUBSTANCES > L01DC Other cytotoxic antibiotics > L01DC01 Bleomycin
USP drug classification > Antineoplastics > Antineoplastics, Other > Antineoplastics, Miscellaneous > Bleomycin
Therapeutic category of drugs in Japan > 4  Agents affecting cellular function > 42  Antineoplastics > 423  Antibiotics > 4234  Bleomycins
Drugs listed in the Japanese Pharmacopoeia > Chemicals

Comment:
DNA synthesis inhibitor
Therapeutic category: 4234
ATC code: L01DC01
Chemical structure group: DG00705
Product (DG00705): D02177<JP/US> D03229<JP>

Cross-references:
CAS: 67763-87-5
PubChem: 17397382
